Relations of Homo sapiens ATP5PD in Recon X, through Pathway Commons
These relations were computed from reaction records, so a cited paper may support only one of the underlying steps.

ATP5PD catalyses a step that follows the step catalysed by AK2 [PMID 195572, 8843353, 9434148, 11485571, 11959398, 12110673 and 1 more]; AK3 [PMID 11485571, 11959398, 12110673, 15528193]; NME4 [PMID 9098850, 9099850, 11959398, 12110673, 15528193].
ATP5PD catalyses a step that precedes the step catalysed by NME4 [PMID 9098850, 9099850, 11959398, 12110673, 15528193].
ATP5PD controls consumption of ADP [PMID 11959398, 12110673, 15528193]; hydrogenphosphate [PMID 11959398, 12110673, 15528193].
ATP5PD controls production of ATP(4-) [PMID 11959398, 12110673, 15528193].
ATP5PD is in a complex with ATP5F1A [PMID 12110673, 14681455, 25938092, 26297831]; ATP5F1B [PMID 12110673, 14681455, 25938092, 26297831]; ATP5F1C [PMID 12110673, 14681455, 25938092, 26297831]; ATP5F1D [PMID 12110673, 14681455, 25938092, 26297831]; ATP5F1E [PMID 12110673, 14681455, 25938092, 26297831]; ATP5MC1 [PMID 12110673, 14681455, 25938092, 26297831]; ATP5MC2 [PMID 14681455, 25938092, 26297831]; ATP5MC3 [PMID 14681455, 25938092, 26297831]; ATP5ME [PMID 12110673, 14681455, 25938092, 26297831]; ATP5MF [PMID 12110673, 14681455, 25938092, 26297831]; ATP5MG [PMID 12110673, 14681455, 25938092, 26297831]; ATP5PB [PMID 12110673, 14681455, 25938092, 26297831]; ATP5PF [PMID 12110673, 14681455, 25938092, 26297831]; NSF.